MNXR192721: reaction in the MetaNetX namespace

Reaction: UDP-N-acetyl-beta-L-fucosamine (MNXM1100373) = UDP-2,6-dideoxy-2-acetamidino-beta-L-galactose (MNXM1100800)
Not balanced or not checked.
Compounds:
- UDP-N-acetyl-beta-L-fucosamine (MNXM1100373; chebi:62241), C17H25N3O16P2, charge -2, SMILES CC(=O)N[C@@H]1[C@@H](OP(=O)([O-])OP(=O)([O-])OC[C@H]2O[C@@H](N3C=CC(=O)NC3=O)[C@H](O)[C@@H]2O)O[C@@H](C)[C@@H](O)[C@H]1O
- UDP-2,6-dideoxy-2-acetamidino-beta-L-galactose (MNXM1100800; keggC:C22270), C17H28N4O15P2, charge 0, SMILES CC(=N)N[C@@H]1[C@@H](OP(=O)(O)OP(=O)(O)OC[C@H]2O[C@@H](N3C=CC(=O)NC3=O)[C@H](O)[C@@H]2O)O[C@@H](C)[C@@H](O)[C@H]1O

The same reaction in each source database:
- KEGG R12584: UDP-N-acetyl-beta-L-fucosamine <=> UDP-2,6-dideoxy-2-acetamidino-beta-L-galactose
